Organism: not recorded
Cofactors: Zinc
EC: 1.1.1.284

## Reactions catalysed
3,4-Dihydroxymandelaldehyde + NADH + Hydrogen Ion <=> 3,4-Dihydroxyphenylglycol + NAD

Enzyme or complex: Alcohol dehydrogenase (S-(hydroxymethyl)glutathione dehydrogenase, adh5, UniProt Q6NXA6)